# DCP2
Organism: Homo sapiens
Identifier: Q8IU60
Protein name: m7GpppN-mRNA hydrolase

Regulation collected from pathway and interaction resources:
ATM (Serine-protein kinase ATM) acts on DCP2 [SPIKE; PMID 17525332]
FOXP3 (Forkhead box protein P3) regulates transcription of DCP2 [HTRIdb; PMID 20554955]
Binding partners, no direction known: DCP1A [HINT, HPRD, IntAct, Lit-BM-17, SPIKE; PMID 12417715, 16364915, 19966221, 23085078, 24510189, 26496610, 33961781, 15231747, 24778252, 25036637, 26186194, 17145710]; DCP1B [HINT, HPRD, IntAct, Lit-BM-17, SPIKE; PMID 16364915, 33961781, 15231747, 24778252, 26186194, 17145710]; EDC4 [HINT, IntAct, Lit-BM-17, SPIKE; PMID 16364915, 21672539, 24510189, 33961781, 35271311, 15231747, 24778252, 26186194, 17145710]; PSMB1 [HPRD, SPIKE; PMID 15231747]; UPF1 [HINT, HPRD, IntAct, SPIKE; PMID 12417715, 16364915, 17145710]; UPF2 [HPRD, Lit-BM-17, SPIKE; PMID 15231747, 14527413]

Intercellular roles and location: intracellular